MNXR155976: reaction in the MetaNetX namespace

Reaction: Dodecanoyl-[acp] + Malonyl acyl carrier protein = Holo[acp] + 3-oxo-myristoyl-[acp] + CO2
Not balanced or not checked.
Compounds:
- Dodecanoyl-[acp] (MNXM1092908; biggM:dodecacp)
- Malonyl acyl carrier protein (MNXM1093341; biggM:malacp)
- Holo[acp] (MNXM1093092; biggM:hacp)
- 3-oxo-myristoyl-[acp] (MNXM1093501; biggM:oxo3myristacp)
- CO2 (MNXM13; chebi:16526), CO2, charge 0, SMILES O=C=O

The same reaction in each source database:
- BiGG DODEC2: CO2 CO2 + Holo[acp] + 3-oxo-myristoyl-[acp] = H+ + Malonyl acyl carrier protein + Dodecanoyl-[acp]
